Rab22a (MGI:MGI:105072)
GO-CAM causal activity model. Organism: Mus musculus.

Other statements:
- Rab22a (located in actin cytoskeleton) [direct assay: PMID 21419809]